MNXR202974: reaction in the MetaNetX namespace

Reaction: taurocholate + L-phenylalanine = L-phenylalanocholate + taurine
Mass and charge balanced.

The same reaction in each source database:
- Rhea 79127: taurocholate + L-phenylalanine = L-phenylalanocholate + taurine
